MNXR192697: chenodeoxycholate,[reduced NADPH---hemoprotein reductase]:oxygen oxidoreductase (12alpha-hydroxylating)

Reaction: cholate (MNXM1371683) + [Oxidized NADPH---hemoprotein reductase] (MNXM729103) + H2O (WATER) = chenodeoxycholate (MNXM727182) + [Reduced NADPH---hemoprotein reductase] (MNXM728239) + O2 (MNXM735438)
Not balanced or not checked.
Compounds:
- cholate (MNXM1371683; chebi:29747), C24H39O5, charge -1, SMILES C[C@H](CCC(=O)[O-])[C@H]1CC[C@H]2[C@@H]3[C@H](O)C[C@@H]4C[C@H](O)CC[C@]4(C)[C@H]3C[C@H](O)[C@]12C
- [Oxidized NADPH---hemoprotein reductase] (MNXM729103; keggC:C03161)
- H2O (WATER; mnx:WATER), H2O, charge 0, SMILES [H]O[H]
- chenodeoxycholate (MNXM727182; chebi:36234), C24H39O4, charge -1, SMILES C[C@H](CCC(=O)[O-])[C@H]1CC[C@H]2[C@@H]3[C@H](O)C[C@@H]4C[C@H](O)CC[C@]4(C)[C@H]3CC[C@]12C
- [Reduced NADPH---hemoprotein reductase] (MNXM728239; keggC:C03024)
- O2 (MNXM735438; chebi:15379), O2, charge 0, SMILES O=O
EC numbers: 1.14.14.139 (5beta-cholestane-3alpha,7alpha-diol 12alpha-hydroxylase)

The same reaction in each source database:
- KEGG R12550 (chenodeoxycholate,[reduced NADPH---hemoprotein reductase]:oxygen oxidoreductase (12alpha-hydroxylating)): Chenodeoxycholate + [Reduced NADPH---hemoprotein reductase] + Oxygen <=> Cholic acid + [Oxidized NADPH---hemoprotein reductase] + H2O
